Acenaphthylene: biotransformation pathway (enviPath, EAWAG-BBD)

Acenaphthylene and acenaphthalene, polyaromatic hydrocarbons (PAHs), are constituents of coal tar and tobacco smoke. Their degradation serves as a model for bridged PAH metabolism. Rhizobium sp. CU-A1 and Stenotrophomonas sp. RMSK can use acenaphthylene as their sole source of carbon and energy. The pathway involves dioxygenation at the bridge double bond to form 1,2-dihydroxyacenaphthalene, a tautomer of 1-hydroxy-2-ketoacenaphthene. Naphthalene 1,2-dioxygenase, the enzyme which can initiate this route of bacterial acenaphthylene metabolism ([http://www.ncbi.nlm.nih.gov/pubmed/16535238|Selifonov et al., 1996]), has many other catalytic abilities, which are documented in a table of Reactions of Naphthalene 1,2-Dioxygenase. 1-Hydroxy-2-ketoacenaphthene is oxidized to acenaphthenequinone, which is oxidatively cleaved to form naphthalene-1,8-dicarboxylate. This is decarboxylated to 1-naphthoic acid, which is further metabolized to salicylate, which can be transformed to gentisate or catechol ([http://www.ncbi.nlm.nih.gov/pubmed/16957226|Poonthrigpun et al., 2006] and [http://www.ncbi.nlm.nih.gov/pubmed/19543983|Nayak et al., 2009]). A Beijerinckia sp. can metabolize acenaphthylene to acenaphthenequinone by a similar pathway, but no further ([http://www.ncbi.nlm.nih.gov/pubmed/6089663|Schocken & Gibson, 1984]). Acenaphthalene is also degraded through acenaphthenequinone, though the inital metabolites are different. Beijerinchia sp., Pseudomonas sp. BR, BC and A2279, and Sphingomonas sp. A4 can transform acenaphthalene to 1-acenaphthalenol. This compound is either hydroxylated to form 1,2-dihydro-1,2-acenaphthylenediol, or the hydroxyl group is oxidized to form 1-ketoacenaphthene. Both of these compounds are oxidized to 1-hydroxy-2-ketoacenaphthene and from there to acenaphthenequinone ([http://www.ncbi.nlm.nih.gov/pubmed/6089663|Schocken & Gibson, 1984], [http://www.ncbi.nlm.nih.gov/pubmed/9546181|Selifonov et al., 1998], and [http://www.ncbi.nlm.nih.gov/pubmed/16849808|Kouzuma et al., 2006]).